beta-D-Qui4NAc-(1->2)-alpha-D-Man-(1->4)-beta-D-Gal-(1->3)-alpha-D-GlcNAc-PP-Und (cpd47209) in ModelSEED biochemistry

formula C83H136N2O26P2, charge -2, mass 1639.932; SMILES CC(=O)N[C@H]1[C@@H](OP(=O)([O-])OP(=O)([O-])OC/C=C(/C)CC/C=C(/C)CC/C=C(/C)CC/C=C(/C)CC/C=C(/C)CC/C=C(/C)CC/C=C(/C)CC/C=C(/C)CC/C=C(\C)CC/C=C(\C)CCC=C(C)C)O[C@H](CO)[C@@H](O)[C@@H]1O[C@@H]1O[C@H](CO)[C@H](O[C@H]2O[C@H](CO)[C@@H](O)[C@H](O)[C@@H]2O[C@@H]2O[C@H](C)[C@@H](NC(C)=O)[C@H](O)[C@H]2O)[C@H](O)[C@H]1O; InChIKey AUDCULQHIKLCTP-QNCVAJCQSA-L

Synonyms: N-acetyl-beta-D-viosaminyl-(1->2)-alpha-D-mannopyranosyl-(1->4)-beta-D-galactopyranosyl-(1->3)-N-acetyl-alpha-D-glucosaminyl-diphospho-ditrans,octacis-undecaprenol

MetaCyc CPD-24080

Formed in:
- dTDP-4-acetamido-4,6-dideoxy-D-glucose + alpha-D-Man-(1->4)-beta-D-Gal-(1->3)-alpha-D-GlcNAc-PP-Und <=> H+ + dTDP + beta-D-Qui4NAc-(1->2)-alpha-D-Man-(1->4)-beta-D-Gal-(1->3)-alpha-D-GlcNAc-PP-Und (rxn57994)
Consumed in:
- dTDP-rhamnose + beta-D-Qui4NAc-(1->2)-alpha-D-Man-(1->4)-beta-D-Gal-(1->3)-alpha-D-GlcNAc-PP-Und <=> H+ + dTDP + beta-D-Qui4NAc-(1->2)-[alpha-L-Rha-(1->3)]-alpha-D-Man-(1->4)-beta-D-Gal-(1->3)-alpha-D-GlcNAc-PP-Und (rxn59560)